Exploring mechanisms of FGF signalling through the lens of structural biology
Exploring mechanisms of FGF signalling through the lens of structural biology. Regina Goetz, et al. Nat Rev Mol Cell Biol. ;14(3):166-180. PMC3695728, Figure 2

Binding of fibroblast growth factor (FGF) to the FGF receptor (FGFR) induces FGFR dimerization, which juxtaposes the intracellular Tyr kinase domains of the receptors so that kinase activation by transphos- phorylation can occur,. Activated FGFR kinase in turn activates its intracellular substrates by phosphorylation, setting in motion distinct but potentially interactive signalling pathways that generate diverse cellular responses. Major substrates of FGFR kinase are FGFR substrate 2α (FRS2α), which is constitutively associated with the receptor kinase, and phospholipase Cγ1 (PLCγ1),. Activated FRS2α binds the adaptor protein growth factor receptor-bound 2 (GRB2). GRB2 then recruits either the guanine nucleotide exchange factor son of sevenless (SOS) (a) or the adaptor protein GRB2-associated binding protein 1 (GAB1) (b) to the signalling complex. Recruited SOS activates RAS GTPase, which initiates activation of the MAPK cascade (a), whereas recruited GAB1 leads to PI3K-mediated activation of AKT kinase (also known as protein kinase B) (b). Activated MAPK translocates from the cytoplasm to the nucleus, where it phosphorylates and hence activates immediate early gene transcription factors, such as FOS to induce transcription of specific genes (a). The outcome of this pathway is primarily cell proliferation but can also lead to cell differentiation, cell migration or another cellular response. Activated AKT kinase, on the other hand, inactivates pro-apoptotic effectors such as the BCL-2 antagonist of cell death (BAD) and forkhead box class O (FOXO) transcription factors, thereby promoting cell survival, (b). Recruitment and phosphorylation of PLCγ1 by FGFR kinase initiates a distinct signalling pathway that is thought to have roles in cell migration and cell differentiation and that can influence the RAS–MAPK and PI3K–AKT pathways (c). Activated PLCγ1 catalyses the hydrolysis of the membrane phospholipid phosphatidylinositol-4,5-bisphosphate (PtdIns(4,5)(P2) into diacylglycerol (DAG) and inositol-1,4,5,-trisphosphate (IP3). DAG activates protein kinase C (PKC), which in turn activates its substrates byphosphorylation, including the myristoylated Ala-rich C kinase substrate (MARCKS), a regulator of cell motility. IP3 stimulates the release of calcium ions from intracellular stores, and this triggers the activation of calcium-dependent proteins such as the phosphatase calcineurin. Activated calcineurin induces nuclear translocation of the transcription factor nuclear factor of activated T cells (NFAT), which stimulates the expression of proteins essential for cell motility. BAX, BCL-2-associated X protein; MAPKK, MAPK kinase; PDK, phosphoinositide-dependent protein kinase.

Possible Homo sapiens genes, matched automatically to the figure's text: AN, GRB2, GAB1, MARCKS, PLCG1, BAD, BAX, FOS
